EC 2.4.1.174: glucuronylgalactosylproteoglycan 4-beta-N-acetylgalactosaminyltransferase

Other names: glucuronylgalactosylproteoglycan beta-1,4-N-acetylgalactosaminyltransferase; N-acetylgalactosaminyltransferase I; uridine diphosphoacetylgalactosamine-chondroitin acetylgalactosaminyltransferase I
Class: Transferases (EC 2.-.-.-) > Glycosyltransferases (EC 2.4.-.-) > Hexosyltransferases (EC 2.4.1.-)
Reaction catalysed:
- 3-O-(beta-D-GlcA-(1->3)-beta-D-Gal-(1->3)-beta-D-Gal-(1->4)-beta-D-Xyl)-L-seryl-[protein] + UDP-N-acetyl-alpha-D-galactosamine = 3-O-(beta-D-GalNAc-(1->4)-beta-D-GlcA-(1->3)-beta-D-Gal-(1->3)-beta-D-Gal-(1->4)-beta-D-Xyl)-L-seryl-[protein] + UDP + H(+)
Rhea reactions: 3-O-(beta-D-GlcA-(1->3)-beta-D-Gal-(1->3)-beta-D-Gal-(1->4)-beta-D-Xyl)-L-seryl-[protein] + UDP-N-acetyl-alpha-D-galactosamine = 3-O-(beta-D-GalNAc-(1->4)-beta-D-GlcA-(1->3)-beta-D-Gal-(1->3)-beta-D-Gal-(1->4)-beta-D-Xyl)-L-seryl-[protein] + UDP + H(+) (RHEA:23464)
Comments:
- Involved in the biosynthesis of chondroitin sulfate.
- Key enzyme activity for the initiation of chondroitin and dermatan sulfates, transferring GalNAc to the GlcA-Gal-Gal-Xyl-Ser core.
Cofactors recorded on its proteins: a divalent metal cation (1)

Swiss-Prot proteins (5 in 3 organisms):
- Caenorhabditis elegans: sqv-5 (Q7Z1Z1)
- Homo sapiens (Human): CSGALNACT1 (Q8TDX6), CSGALNACT2 (Q8N6G5)
- Mus musculus (Mouse): Csgalnact1 (Q8BJQ9), Csgalnact2 (Q8C1F4)
